bta-miR-27b
Bos taurus, miRTarBase

Content: experimentally tested microRNA to target interactions; genes are those of the organism named

Repressed targets with strong evidence (1):
- MSTN (myostatin): Luciferase reporter assay, qRT-PCR, Western blot (site CAACAAUUUUGAAACUGUGAA); PMID 23510267
